EC 3.4.24.22: stromelysin 2 (BRENDA) (part 2 of 2)
Reaction: Similar to stromelysin 1, but action on collagen types III, IV and V is weak

Source tissue:
- MMP10 is overexpressed in the serum and pulmonary arteries of patients with SSc-associated PH, and its blockade alleviates PH in the Fra-2-Tg mouse model. Immunohistochemic analysis; Homo sapiens, Mus musculus [Avouac 2017]
- gene expression of interleukin-1, nerve growth factor, and tumour necrosis factor-alpha does not correlate with matrix metalloproteinase-10 in human nucleus pulposus, but expression of substance P does correlate with MMP-10 expression, overview; Homo sapiens [Richardson 2009]
- relationships between MMP-10 and TIMP-2 serum profiles, overview; Homo sapiens [Komosinska-Vassev 2010]
- selective cell-dependent MMP secretion; Homo sapiens [Cuadrado 2009]
- stromelysin-2 expression analysis in 81 specimens, including 61 head and neck squamous cell carcinomas (different histological grades) and 20 non neoplastic epithelium, evaluation by immunohistochemistry; Homo sapiens [Kadeh 2015]
- strong positive correlation between tumor Mmp10 expression and metastatic behavior in many human tumor types. Oncosphere cultures exhibit Mmp10-dependent tumor-initiating activity in vivo; Mus musculus [Justilien 2012]
- with increasing epidermal hyperplasia, the amount of inflammatory infiltration increased and MMP-10 is also detected in suprabasal keratinocytes as the mice aged; Mus musculus [Boyd 2009]
- 164T2 cell (lymphoma cell, expression of enzyme is induced upon contact of cell with endothelial cells); Mus musculus [Van Themsche 2004]
- 267T2 cell (lymphoma cell, expression of enzyme is induced upon contact of cell with endothelial cells. Enzyme expression is also induced following exposure to interleukins IL-4, IL-6, and IL-13, but not IL-1); Mus musculus [Van Themsche 2004]
- 3T3 cell; Mus musculus [Schlage 2014]
- adipose tissue (subcutaneous and gonadal adipose tissue); Mus musculus [Lijnen 2009]
- blood vessel; Homo sapiens, Mus musculus [Avouac 2017]
- brain (MMP-10 is notably increased in neurons of the ischemic brain but not in healthy areas); Homo sapiens [Cuadrado 2009]
- bronchioalveolar stem cell; Mus musculus [Justilien 2012]
- Caco-2 cell (induction of enzyme expression by TNF-alpha and EGF); Homo sapiens [Salmela 2004]
- chondrocyte; Homo sapiens [Richardson 2009]
- CMT-167 cell; Mus musculus [Justilien 2012]
- commercial preparation; Homo sapiens [Wilkins-Port 2009]
- corneal epithelial cell (SV40-transformed); Homo sapiens [Tomomatsu 2009]
- EB-1 cell (colon adenocarcinoma cell line); Homo sapiens [Meyer 2005]
- endothelium; Homo sapiens, Mus musculus [Avouac 2017]
- endothelium (proenzyme expression is markedly induced in endothelial cells undergoing capillary tube morphogenesis. Enzyme-induced activation of matrix metalloproteinase MMP-1 correlates with tube regression and gel contraction); Homo sapiens [Saunders 2005]
- enterocyte (expression of matrix metalloproteinases MMP-1, MMP-7 and MMP-10 by migrating enterocytes bordering intestinal ulcers); Homo sapiens [Salmela 2004]
- epithelial lining fluid; Homo sapiens [Kaner 2009]
- epithelium (neoplastic); Homo sapiens [Kadeh 2015]
- esophageal squamous cell carcinoma cell; Homo sapiens [Liu 2012]
- fibroblast; Mus musculus, Homo sapiens [Boyd 2009, Schlage 2014]
- fibroblast cell line (transformed embryo cell line, can be induced by a tumor promoter); Rattus norvegicus [Breathnach 1987]
- gingiva; Homo sapiens [Yen 2009]
- HaCaT cell (keratinocyte cell line, induction of enzyme and matrix metalloproteinases MMP-1 and MMP-3 by UVA, induction is suppressed by beta-carotene. beta-Carotene dose-dependently quenches 1O2-mediated induction of enzyme and MMP-1); Homo sapiens [Wertz 2004]
- HaCaT II-4 cell (MMP-10 and MMP-1 are up-regulated in HaCaT II-4 cells); Homo sapiens [Wilkins-Port 2009]
- HCT-116 cell (colon adenocarcinoma cell line); Homo sapiens [Meyer 2005]
- head and neck squamous cell carcinoma cell (HNSCC); Homo sapiens [Kadeh 2015]
- keratinocyte; Homo sapiens [Wilkins-Port 2009]
- keratinocyte (in dysplastic epithelium MMP-10 is never expressed in basal keratinocytes); Mus musculus [Boyd 2009]
- keratinocyte (of Bowen's disease patients); Homo sapiens [Boyd 2009]
- lung; Homo sapiens, Mus musculus [Batra 2012, Justilien 2012, Avouac 2017]
- lung (alveolar mucosa stromelysin 2/MMP-10 expression is highest in the HIV1- and HIV1+ smokers with early emphysema, where it is significantly higher than in HIV1- healthy smokers, overview); Homo sapiens [Kaner 2009]
- lung cancer cell; Mus musculus, Homo sapiens [Regala 2011, Batra 2012]
- lung cancer cell (enzyme Mmp10 is required for maintenance of a highly tumorigenic, cancer-initiating, metastatic stem-like cell population in lung cancer. Mmp10 and Notch4 expression in primary and metastatic lung tumors); Mus musculus [Justilien 2012]
- macrophage; Homo sapiens [Boyd 2009]
- neck platysma muscle; Homo sapiens [Yen 2009]
- neuron; Homo sapiens [Cuadrado 2009]
- non-small cell lung cancer cell (MMP-10 protein levels are higher in the tumor tissues than in the adjacent normal tissues); Homo sapiens [Zhang 2007]
- nucleus pulposus (postmortem or following surgery); Homo sapiens [Richardson 2009]
- oral squamous cell carcinoma cell; Homo sapiens [Yen 2009]
- plasma (no differences in MMP-10 in the plasma of hypertensive versus normotensive subjects); Homo sapiens [Friese 2009]
- polymorphonuclear leucocyte; Mus musculus [Boyd 2009]
- renal cell carcinoma cell; Homo sapiens [Miyata 2007]
- serum (increased MMP-10 levels in severe sepsis); Homo sapiens [Lorente 2009]
- serum (quantitative detection of pro- and active forms of MMP-10 in blood from healthy subjects of both genders and different ages, overview. MMP-10 and TIMP-2 serum levels are age-dependently decreased. No significant differences among serum MMP-10 results for males versus females); Homo sapiens [Komosinska-Vassev 2010]
- skeletal muscle; Homo sapiens [Batra 2012]
- skin; Mus musculus, Homo sapiens [Boyd 2009]
- skin (antibody cross-reactivity due to the extreme similarity between MMP-3 (EC 3.4.24.17) and MMP-10 proteins); Mus musculus [Mirastschijski 2019]
- spinal cord; Homo sapiens [Richardson 2009]
- squamous cell carcinoma cell; Mus musculus [Boyd 2009]
- squamous cell carcinoma cell (head and neck squamous cell carcinoma (HNSCC)); Homo sapiens [Deraz 2011]
- squamous cell carcinoma cell (in situ detection, overview); Homo sapiens [Boyd 2009]
- stratum granulosum (at all ages in normal and acanthotic skin); Mus musculus [Boyd 2009]
- SW-480 cell (colon adenocarcinoma cell line); Homo sapiens [Meyer 2005]
- umbilical vein endothelial cell (HUVEC, quantitative RT-PCR of MMPs, overview); Homo sapiens [Heo 2010]
- vascular smooth muscle cell; Mus musculus [Wu 2011]
- WiDr cell (induction of enzyme expression by TNF-alpha and EGF); Homo sapiens [Salmela 2004]

Post-translational modification:
- potential glycosylation site at Asn100, but is unlikely to be a glycoprotein as it does not bind concanavalin A; Homo sapiens [Nagase 1995]
- proteolytic modification (MMP-10 is activated from a pro-MMP-10 form); Homo sapiens [Kaner 2009]
- proteolytic modification (activation of proenzyme by serine proteases such as plasma kallikrein, trypsin, neutrophil elastase, cathepsin G, tryptase or chymase); Homo sapiens [Saunders 2005]
- proteolytic modification (pro-MMP-10 is a plasmin substrate); Homo sapiens [Wilkins-Port 2009]

Variants:
- MMP-10 knockdown by siRNA; Homo sapiens [Heo 2010]
- mice injected with lymphoma cells constitutively expressing enzyme developed thymic lymphoma more rapidly than those injected with control lymphoma cells; Mus musculus [Van Themsche 2004]
- stromelysin-2 deficiency does not affect adipose tissue formation in a mouse model of nutritionally induced obesity, no effect on total body weight or on subcutaneous adipose tissue mass of mice kept on a high fat diet for 15 weeks, while or gonadal adipose tissue development is reduced, phenotype, overview. Significantly reduced MMP-3 expression in MMP-10-deficient adipose tissues not affecting blood vessel size; Mus musculus [Lijnen 2009]
- down (aldose reductase inhibitor, fidarestat, normalizes high-glucose level-mediated suppression of MMP-10 expression, it downregulates MMP-10 expression); Homo sapiens [Tomomatsu 2009]
- medicine (cells resistant to protein kinase C potentiated, transcription factor p53 mediated apoptosis express a higher level of matrix metalloproteinases MMP-9 and MMP-10. Matrix metalloproteinases function confers protection from protein kinase C/p53 induced apoptosis and are implicated in tumor cell resistance); Homo sapiens [Meyer 2005]
- up (a high glucose level decreases MMP-10 expression in corneal epithelial cells); Homo sapiens [Tomomatsu 2009]
- V94G (constitutively active mutant, mice expressing the mutant in keratinocytes have no alterations in skin architecture, and the healing rate of skin wounds is normal. Histologically, deposition of new matrix is reduced and keratinocytes at the migrating epidermal tip are scattered, the staining pattern of laminin-5 at the wound site is altered); Mus musculus [BRENDA reference 670198]

Subunits:
- x * 56000, pro-MMP-10, SDS-PAGE, x * 42000, mature MMP-10, SDS-PAGE; Homo sapiens [Komosinska-Vassev 2010]

Molecular weight:
- synthesized as preproenzyme of 476 amino acids and secreted from cells as the proenzyme; Homo sapiens [Nagase 1995]
- 42000 Da (x * 56000, pro-MMP-10, SDS-PAGE, x * 42000, mature MMP-10, SDS-PAGE); Homo sapiens [Komosinska-Vassev 2010]
- 56000 Da (x * 56000, pro-MMP-10, SDS-PAGE, x * 42000, mature MMP-10, SDS-PAGE); Homo sapiens [Komosinska-Vassev 2010]

pH optimum:
- 5.5 (activity against aggrecan at pH 5.5 is double that at pH 6.0); Homo sapiens [Nagase 1995]
- 7 (assay at); Homo sapiens [Batra 2012]
- 7.5 (assay at); Mus musculus [Schlage 2014]
- 7.5-8 (azocoll); Homo sapiens [Nagase 1995]

pH range:
- 6-8 (6.0: 25% of activity maximum, 7.5-8.0: activity maximum, azocoll); Homo sapiens [Nagase 1995]

Temperature optimum:
- 37 °C (assay at); Homo sapiens, Mus musculus [Batra 2012, Schlage 2014]

Storage:
- -20°C, prostromelysin 2, 50 mM Tris-HCl, pH 7.5, 0.15 M NaCl, 10 mM CaCl2, 0.02% w/v NaN3, 0.05% Brij 35, stable for 4 weeks; Homo sapiens [Nagase 1995]
- 4°C, prostromelysin 2, 50 mM Tris-HCl, pH 7.5, 0.15 M NaCl, 10 mM CaCl2, 0.02% w/v NaN3, 0.05% Brij 35, stable for 2 weeks; Homo sapiens [Nagase 1995]

Crystal structure:
- purified active human MMP-10 catalytic domain in complex with inhibitor protein TIMP-2, hanging drop vapor diffusion method, mixing of proteins in a 1:1.1 (mol/mol) ratio, 4.5-5.5 mg/ml protein in 20 mM Tris, pH 8.5 and 150 mM NaCl, are mixed with reservoir solution containing 0.1 M HEPES, pH 7.5, and 25% w/v PEG 2000 monomethyl ether, 1-2 weeks, X-ray diffraction structure determination and analysis at 2.1 A resolution, molecular replacement, comparison and analysis of the crystal structure of the human MMP-10/TIMP-1 complex, PDB ID 3V96; Homo sapiens [Batra 2013]
- purified isolated catalytic enzyme domain in complex with inhibitor TIMP1, 1:1.2 (mol/mol) mixture of enzyme protein and fully deglycosylated TIMP-N30A mutant is concentrated to achieve a final protein concentration of 4-5 mg/ml. Crystals are grown by hanging drop vapor diffusion method at room temperature in 0.1 M sodium dihydrogen phosphate, pH 6.5, 12% w/v PEG 8000, 2 weeks, X-ray diffraction structure determination and analysis at 1.9 A resolution, molecular replacement; Homo sapiens [Batra 2012]
- recombinant catalytic domain, in complex with inhibitor N-isobutyl-N-(4-methoxy-phenylsulfonyl)glycyl hydroxamic acid, i.e. NNGH. Comparison with structure of matrix metalloproteinase MMP-3; Homo sapiens [Bertini 2004]

Cloning:
- ectopical overexpression of C-terminally Strep-tagged mouse MMP-10 in Hep-G2 cells and in COS-7 cells; Mus musculus [Mirastschijski 2019]
- expression analysis; Homo sapiens [Kaner 2009]
- expression analysis of MMP10 in cancerous and healthy oral tissues, overview; Homo sapiens [Yen 2009]
- expression of the enzyme catalytic domain in Escherichia coli strain BL21 (DE3); Homo sapiens [Batra 2013]
- gene MMP-10, semi-quantitative RT-PCR expression analysis; Homo sapiens [Liu 2012]
- MMP-10 DNA and amino acid sequence determination and expression analysis in HUVECs, transcriptional regulation of MMP-10 by Ets transcription factors, overview; Homo sapiens [Heo 2010]
- MMP-10 real-time PCR quantitative expression analysis; Homo sapiens, Mus musculus [Avouac 2017]
- transin and transin-2 genes have very similar structures. The most striking difference is the much larger size of the intron separating exons 6 and 7 of the transin gene compared to the size of the corresponding intron in the transin-2 gene; Homo sapiens [Muller 1988]

Purification:
- recombinant enzyme MMP-10 catalytic domain from Escherichia coli strain BL21 (DE3), by anion exchange chromatography and gel filtration; Homo sapiens [Batra 2013]

Application:
- diagnostics (MMP10 expression in tumor tissues is a potential independent prognostic factor for early stage esophageal squamous cell carcinoma patients); Homo sapiens [Liu 2012]
- diagnostics (MMP10 is a potential oral cancer marker in neck tissue and gingiva); Homo sapiens [Yen 2009]
- diagnostics (diagnostic value of MMP-10 in patients with systemic sclerosis (SSc)-associated pulmonary hypertension (PH)); Homo sapiens, Mus musculus [Avouac 2017]
- diagnostics circulating MMP-10 may be useful to identify subclinical atherosclerosis in subjects free from cardiovascular disease; Homo sapiens [Orbe 2007]
- medicine (enzyme overexpression promotes tumor development); Mus musculus [Van Themsche 2004]
- medicine (melanoma inhibitory activity and matrix metalloproteinase-10 are novel prognostic factors in patients with gastric cancer. Immunostaining for both melanoma inhibitory activity, MIA, and enzyme is correlated with poor prognosis in advanced gastric cancer. Patients with gastric cancer show high levels of enzyme in sera); Homo sapiens [Aung 2006]

Names used:
- MMP-10 or stromelysin-2 is a member of the stromelysin family of enzymes; Homo sapiens [Richardson 2009]
- Matrix metalloproteinase 10; Homo sapiens, Mus musculus [Yen 2009, Liu 2012, Schlage 2014, Avouac 2017]
- Matrix metalloproteinase-10; Homo sapiens, Mus musculus [Richardson 2009, Wilkins-Port 2009, Lorente 2009, Tomomatsu 2009, Batra 2012, Justilien 2012, Batra 2013]
- MMP-10; Homo sapiens, Mus musculus [Zhang 2007, Miyata 2007, Richardson 2009, Lijnen 2009, Wilkins-Port 2009, Friese 2009, Lorente 2009, Tomomatsu 2009, Boyd 2009, Komosinska-Vassev 2010, Heo 2010, Kaner 2009, Cuadrado 2009, Orbe 2011, Deraz 2011, Regala 2011, Batra 2012, Batra 2013, Avouac 2017, Kadeh 2015, Mirastschijski 2019]
- MMP10; Homo sapiens, Mus musculus [Yen 2009, Wu 2011, Liu 2012, Schlage 2014, Justilien 2012]
- ST-2; Homo sapiens [Kadeh 2015]
- stromelysin 2; Homo sapiens, Mus musculus [Avouac 2017]
- stromelysin-2; Homo sapiens, Mus musculus [Richardson 2009, Lijnen 2009, Boyd 2009, Komosinska-Vassev 2010, Batra 2012, Kadeh 2015, Mirastschijski 2019]

References:
[Nagase 1995] Nagase, H. Human stromelysins 1 and 2 (1995), Methods Enzymol., 248, 449-470.
[Breathnach 1987] Breathnach, R.; Matrisian, L.M.; Gesnel, M.C.; Staub, A.; Leroy, P. Sequences coding for part of oncogene-induced transin are highly conserved in a related rat gene (1987), Nucleic Acids Res., 15, 1139-1151.
[Muller 1988] Muller, D.; Quantin, B.; Gesnel, M.C.; Millon-Collard, R.; Abecassis, J.; Breathnach, R. The collagenase gene family in humans consists of at least four members (1988), Biochem. J., 253, 187-192.
[Meyer 2005] Meyer, E.; Vollmer, J.Y.; Bovey, R.; Stamenkovic, I. Matrix metalloproteinases 9 and 10 inhibit protein kinase C-potentiated, p53-mediated apoptosis (2005), Cancer Res., 65, 4261-4272.
[Wertz 2004] Wertz, K.; Seifert, N.; Hunziker, P.B.; Riss, G.; Wyss, A.; Lankin, C.; Goralczyk, R. beta-Carotene inhibits UVA-induced matrix metalloprotease 1 and 10 expression in keratinocytes by a singlet oxygen-dependent mechanism (2004), Free Radic. Biol. Med., 37, 654-670.
[Saunders 2005] Saunders, W.B.; Bayless, K.J.; Davis, G.E. MMP-1 activation by serine proteases and MMP-10 induces human capillary tubular network collapse and regression in 3D collagen matrices (2005), J. Cell Sci., 118, 2325-2340.
[Van Themsche 2004] Van Themsche, C.; Alain, T.; Kossakowska, A.E.; Urbanski, S.; Potworowski, E.F.; St-Pierre, Y. Stromelysin-2 (matrix metalloproteinase 10) is inducible in lymphoma cells and accelerates the growth of lymphoid tumors in vivo (2004), J. Immunol., 173, 3605-3611.
[Bertini 2004] Bertini, I.; Calderone, V.; Fragai, M.; Luchinat, C.; Mangani, S.; Terni, B. Crystal structure of the catalytic domain of human matrix metalloproteinase 10 (2004), J. Mol. Biol., 336, 707-716.
[BRENDA reference 670198] BRENDA reference 670198 
[Aung 2006] Aung, P.P.; Oue, N.; Mitani, Y.; Nakayama, H.; Yoshida, K.; Noguchi, T.; Bosserhoff, A.K.; Yasui, W. Systematic search for gastric cancer-specific genes based on SAGE data: melanoma inhibitory activity and matrix metalloproteinase-10 are novel prognostic factors in patients with gastric cancer (2006), Oncogene, 25, 2546-2557.
[Salmela 2004] Salmela, M.T.; Pender, S.L.; Karjalainen-Lindsberg, M.L.; Puolakkainen, P.; Macdonald, T.T.; Saarialho-Kere, U. Collagenase-1 (MMP-1), matrilysin-1 (MMP-7), and stromelysin-2 (MMP-10) are expressed by migrating enterocytes during intestinal wound healing (2004), Scand. J. Gastroenterol., 39, 1095-1104.
[Zhang 2007] Zhang, X.; Zhu, S.; Luo, G.; Zheng, L.; Wei, J.; Zhu, J.; Mu, Q.; Xu, N. Expression of MMP-10 in lung cancer (2007), Anticancer Res., 27, 2791-2795.
[Miyata 2007] Miyata, Y.; Iwata, T.; Maruta, S.; Kanda, S.; Nishikido, M.; Koga, S.; Kanetake, H. Expression of matrix metalloproteinase-10 in renal cell carcinoma and its prognostic role (2007), Eur. Urol., 52, 791-797.
[Orbe 2007] Orbe, J.; Montero, I.; Rodriguez, J.A.; Beloqui, O.; Roncal, C.; Paramo, J.A. Independent association of matrix metalloproteinase-10, cardiovascular risk factors and subclinical atherosclerosis (2007), J. Thromb. Haemost., 5, 91-97.
[Richardson 2009] Richardson, S.M.; Doyle, P.; Minogue, B.M.; Gnanalingham, K.; Hoyland, J.A. Increased expression of matrix metalloproteinase-10, nerve growth factor and substance P in the painful degenerate intervertebral disc (2009), Arthritis Res. Ther., 11, R126.
[Lijnen 2009] Lijnen, H.R.; Van Hoef, B.; Rodriguez, J.A.; Paramo, J.A. Stromelysin-2 (MMP-10) deficiency does not affect adipose tissue formation in a mouse model of nutritionally induced obesity (2009), Biochem. Biophys. Res. Commun., 389, 378-381.
[Yen 2009] Yen, C.Y.; Chen, C.H.; Chang, C.H.; Tseng, H.F.; Liu, S.Y.; Chuang, L.Y.; Wen, C.H.; Chang, H.W. Matrix metalloproteinases (MMP) 1 and MMP10 but not MMP12 are potential oral cancer markers (2009), Biomarkers, 14, 244-249.
[Wilkins-Port 2009] Wilkins-Port, C.E.; Ye, Q.; Mazurkiewicz, J.E.; Higgins, P.J. TGF-beta1 + EGF-initiated invasive potential in transformed human keratinocytes is coupled to a plasmin/MMP-10/MMP-1-dependent collagen remodeling axis: role for PAI-1 (2009), Cancer Res., 69, 4081-4091.
[Friese 2009] Friese, R.S.; Rao, F.; Khandrika, S.; Thomas, B.; Ziegler, M.G.; Schmid-Schoenbein, G.W.; OConnor, D.T. Matrix metalloproteinases: discrete elevations in essential hypertension and hypertensive end-stage renal disease (2009), Clin. Exp. Hypertens., 31, 521-533.
[Lorente 2009] Lorente, L.; Martin, M.M.; Labarta, L.; Diaz, C.; Sole-Violan, J.; Blanquer, J.; Orbe, J.; Rodriguez, J.A.; Jimenez, A.; Borreguero-Leon, J.M.; Belmonte, F.; Medina, J.C.; Lliminana, M.C.; Ferrer-Agueero, J.M.; Ferreres, J.; Mora, M.L.; Lubillo, S.; Sanchez, M.; Barrios, Y.; Sierra, A.; Paramo, J.A. Matrix metalloproteinase-9, -10, and tissue inhibitor of matrix metalloproteinases-1 blood levels as biomarkers of severity and mortality in sepsis (2009), Crit. Care, 13, R158.
[Tomomatsu 2009] Tomomatsu, T.; Takamura, Y.; Kubo, E.; Akagi, Y. Aldose reductase inhibitor counteracts the attenuated adhesion of human corneal epithelial cells induced by high glucose through modulation of MMP-10 expression (2009), Diabetes Res. Clin. Pract., 86, 16-23.
[Boyd 2009] Boyd, S.; Virolainen, S.; Paerssinen, J.; Skoog, T.; van Hogerlinden, M.; Latonen, L.; Kylloenen, L.; Toftgard, R.; Saarialho-Kere, U. MMP-10 (Stromelysin-2) and MMP-21 in human and murine squamous cell cancer (2009), Exp. Dermatol., 18, 1044-1052.
[Komosinska-Vassev 2010] Komosinska-Vassev, K.; Olczyk, P.; Winsz-Szczotka, K.; Kuznik-Trocha, K.; Klimek, K.; Olczyk, K. Age- and gender-dependent changes in connective tissue remodeling: physiological differences in circulating MMP-3, MMP-10, TIMP-1 and TIMP-2 Level (2010), Gerontology, 57, 44-52.
[Heo 2010] Heo, S.H.; Choi, Y.J.; Ryoo, H.M.; Cho, J.Y. Expression profiling of ETS and MMP factors in VEGF-activated endothelial cells: role of MMP-10 in VEGF-induced angiogenesis (2010), J. Cell. Physiol., 224, 734-742.
[Kaner 2009] Kaner, R.J.; Santiago, F.; Crystal, R.G. Up-regulation of alveolar macrophage matrix metalloproteinases in HIV1(+) smokers with early emphysema (2009), J. Leukoc. Biol., 86, 913-922.
[Cuadrado 2009] Cuadrado, E.; Rosell, A.; Penalba, A.; Slevin, M.; Alvarez-Sabin, J.; Ortega-Aznar, A.; Montaner, J. Vascular MMP-9/TIMP-2 and neuronal MMP-10 up-regulation in human brain after stroke: a combined laser microdissection and protein array study (2009), J. Proteome Res., 8, 3191-3197.
[Wu 2011] Wu, L.; Chien, W.M.; Hartman, M.E.; Moussavi-Harami, F.; Liu, Y.; Chin, M.T. Regulation of MMP10 expression by the transcription factor CHF1/Hey2 is mediated by multiple E boxes (2011), Biochem. Biophys. Res. Commun., 415, 662-668.
[Orbe 2011] Orbe, J.; Barrenetxe, J.; Rodriguez, J.A.; Vivien, D.; Orset, C.; Parks, W.C.; Birkland, T.P.; Serrano, R.; Purroy, A.; Martinez de Lizarrondo, S.; Angles-Cano, E.; Paramo, J.A. Matrix metalloproteinase-10 effectively reduces infarct size in experimental stroke by enhancing fibrinolysis via a thrombin-activatable fibrinolysis inhibitor-mediated mechanism (2011), Circulation, 124, 2909-2919.
[Deraz 2011] Deraz, E.M.; Kudo, Y.; Yoshida, M.; Obayashi, M.; Tsunematsu, T.; Tani, H.; Siriwardena, S.B.; Kiekhaee, M.R.; Qi, G.; Iizuka, S.; Ogawa, I.; Campisi, G.; Lo Muzio, L.; Abiko, Y.; Kikuchi, A.; Takata, T. MMP-10/stromelysin-2 promotes invasion of head and neck cancer (2011), PLoS ONE, 6, e25438.
[Regala 2011] Regala, R.; Justilien, V.; Walsh, M.; Weems, C.; Khoor, A.; Murray, N.; Fields, A. Matrix metalloproteinase-10 promotes Kras-mediated bronchio-alveolar stem cell expansion and lung cancer formation (2011), PLoS ONE, 6, e26439.
[Liu 2012] Liu, H.; Qin, Y.; Bi, J.; Guo, A.; Fu, L.; Guan, X. Overexpression of matrix metalloproteinase 10 is associated with poor survival in patients with early stage of esophageal squamous cell carcinoma (2012), Dis. Esophagus, 25, 656-663.
[Batra 2012] Batra, J.; Robinson, J.; Soares, A.; Fields, A.; Radisky, D.; Radisky, E. Matrix metalloproteinase-10 (MMP-10) interaction with tissue inhibitors of metalloproteinases TIMP-1 and TIMP-2: Binding studies and crystal structure (2012), J. Biol. Chem., 287, 15935-15946.
[Schlage 2014] Schlage, P.; Egli, F.; Nanni, P.; Wang, L.; Kizhakkedathu, J.; Apte, S.; Keller, U. Time-resolved analysis of the matrix metalloproteinase 10 substrate degradome (2014), Mol. Cell. Proteomics, 13, 580-593.
[Justilien 2012] Justilien, V.; Regala, R.; Tseng, I.; Walsh, M.; Batra, J.; Radisky, E.; Murray, N.; Fields, A. Matrix metalloproteinase-10 is required for lung cancer stem cell maintenance, tumor initiation and metastatic potential (2012), PLoS ONE, 7, e35040.
[Batra 2013] Batra, J.; Soares, A.; Mehner, C.; Radisky, E. Matrix metalloproteinase-10/TIMP-2 structure and analyses define conserved core interactions and diverse exosite interactions in MMP/TIMP complexes (2013), PLoS ONE, 8, e75836.
[Avouac 2017] Avouac, J.; Guignabert, C.; Hoffmann-Vold, A.M.; Ruiz, B.; Dorfmuller, P.; Pezet, S.; Amar, O.; Tu, L.; Van Wassenhove, J.; Sadoine, J.; Launay, D.; Elhai, M.; Cauvet, A.; Subramaniam, A.; Resnick, R.; Hachulla, E.; Molberg, Oe.; Kahan, A.; Humbert, M.; Allanore, Y. Role of stromelysin 2 (matrix metalloproteinase 10) as a novel mediator of vascular remodeling underlying pulmonary hypertension associated with systemic sclerosis (2017), Arthritis Rheumatol., 69, 2209-2221 .
[Kadeh 2015] Kadeh, H.; Heydari, F.; Saravani, S.; Ghodsi, I.N. Protein expression of stromelysin-2 in head and neck squamous cell carcinomas (2015), Asian Pac. J. Cancer Prev., 16, 7843-7846 .
[Mirastschijski 2019] Mirastschijski, U.; Dinesh, N.; Baskaran, S.; Wedekind, D.; Gavrilovic, J.; Murray, M.Y.; Bevan, D.; Kelm, S. Novel specific human and mouse stromelysin-1 (MMP-3) and stromelysin-2 (MMP-10) antibodies for biochemical and immunohistochemical analyses (2019), Wound Repair Regen., 27, 309-323 .